# 1-Indolizidinone <=> Swainsonine
KEGG reaction R08416

Equation:
1-Indolizidinone <=> Swainsonine

Compounds:
Swainsonine (C10173, C8H15NO3)
1-Indolizidinone (C16697, C8H13NO)

Substrate-product pairs:
Swainsonine / 1-Indolizidinone (RC02251)

Pathways:
Tropane, piperidine and pyridine alkaloid biosynthesis (map00960)

Comment:
multi-step reaction
incomplete reaction
